Pathway: UMP biosynthesis via de novo pathway
Organism: Sulfolobus acidocaldarius (strain ATCC 33909 / DSM 639 / JCM 8929 / NBRC 15157 / NCIMB 11770)

Class: Pyrimidine metabolism

Sub-pathway: (S)-dihydroorotate from bicarbonate
Step 1 of 3: Carbamoyl phosphate synthase small chain, gene carA (Saci_1619), UniProt Q4J8E9, EC 6.3.5.5
  hydrogencarbonate + L-glutamine + 2 ATP + H2O = carbamoyl phosphate + L-glutamate + 2 ADP + phosphate + 2 H(+) [RHEA:18633]
  L-glutamine + H2O = L-glutamate + NH4(+) [RHEA:15889]
  Function: Small subunit of the glutamine-dependent carbamoyl phosphate synthetase (CPSase). CPSase catalyzes the formation of carbamoyl phosphate from the ammonia moiety of glutamine, carbonate, and phosphate donated by ATP, constituting the first step of 2 biosynthetic pathways, one leading to arginine and/or urea and the other to pyrimidine nucleotides. The small subunit (glutamine amidotransferase) binds and cleaves glutamine to supply the large subunit with the substrate ammonia.
  Evidence for the pathway: by sequence model
Step 1 of 3: Carbamoyl phosphate synthase large chain, gene carB (Saci_1620), UniProt Q4J8E8, EC 6.3.4.16, 6.3.5.5
  hydrogencarbonate + L-glutamine + 2 ATP + H2O = carbamoyl phosphate + L-glutamate + 2 ADP + phosphate + 2 H(+) [RHEA:18633]
  hydrogencarbonate + NH4(+) + 2 ATP = carbamoyl phosphate + 2 ADP + phosphate + 2 H(+) [RHEA:18029]
  Cofactors: Mg(2+), Mn(2+)
  Function: Large subunit of the glutamine-dependent carbamoyl phosphate synthetase (CPSase). CPSase catalyzes the formation of carbamoyl phosphate from the ammonia moiety of glutamine, carbonate, and phosphate donated by ATP, constituting the first step of 2 biosynthetic pathways, one leading to arginine and/or urea and the other to pyrimidine nucleotides. The large subunit (synthetase) binds the substrates ammonia (free or transferred from glutamine from the small subunit), hydrogencarbonate and ATP and carries out an ATP-coupled ligase reaction, activating hydrogencarbonate by forming carboxy phosphate which reacts with ammonia to form carbamoyl phosphate.
  Evidence for the pathway: by sequence model
Step 2 of 3: Aspartate carbamoyltransferase catalytic subunit, gene pyrB (Saci_1596), UniProt Q55338, EC 2.1.3.2
  carbamoyl phosphate + L-aspartate = N-carbamoyl-L-aspartate + phosphate + H(+) [RHEA:20013]
  Function: Catalyzes the condensation of carbamoyl phosphate and aspartate to form carbamoyl aspartate and inorganic phosphate, the committed step in the de novo pyrimidine nucleotide biosynthesis pathway.
  Evidence for the pathway: by sequence model
Step 3 of 3: Dihydroorotase, gene pyrC (Saci_1593), UniProt O08357, EC 3.5.2.3
  (S)-dihydroorotate + H2O = N-carbamoyl-L-aspartate + H(+) [RHEA:24296]
  Cofactors: Zn(2+)
  Function: Catalyzes the reversible cyclization of carbamoyl aspartate to dihydroorotate.
  Evidence for the pathway: by sequence model

Sub-pathway: orotate from (S)-dihydroorotate (NAD(+) route)
Step 1 of 1: Dihydroorotate dehydrogenase B (NAD(+)), catalytic subunit, gene pyrD (Saci_1592), UniProt O08358, EC 1.3.1.14
  (S)-dihydroorotate + NAD(+) = orotate + NADH + H(+) [RHEA:13513]
  Cofactors: FMN
  Location: Cytoplasm

Sub-pathway: UMP from orotate
Step 1 of 2: Orotate phosphoribosyltransferase, gene pyrE (Saci_1597), UniProt O08359, EC 2.4.2.10
  orotidine 5'-phosphate + diphosphate = orotate + 5-phospho-alpha-D-ribose 1-diphosphate [RHEA:10380]
  Cofactors: Mg(2+)
  Evidence for the pathway: by sequence model
